# Mrgprd
Organism: Mus musculus
Protein name: Mas-related G protein-coupled receptor member D

Ligands in cell-cell communication lists:
- beta-Alanine: listed by MEBOCOST; metabolite receptor